Pathway: protoporphyrin-IX biosynthesis
Organism: Pseudomonas putida (strain W619)

Class: Porphyrin-containing compound metabolism

Sub-pathway: 5-aminolevulinate from L-glutamyl-tRNA(Glu)
Step 1 of 2: Glutamyl-tRNA reductase, gene hemA (PputW619_4457), UniProt B1JEP7, EC 1.2.1.70
  (S)-4-amino-5-oxopentanoate + tRNA(Glu) + NADP(+) = L-glutamyl-tRNA(Glu) + NADPH + H(+) [RHEA:12344]
  Evidence for the pathway: by sequence model
Step 2 of 2: Glutamate-1-semialdehyde 2,1-aminomutase, gene hemL (PputW619_0636), UniProt B1J1Y6, EC 5.4.3.8
  (S)-4-amino-5-oxopentanoate = 5-aminolevulinate [RHEA:14265]
  Cofactors: pyridoxal 5'-phosphate
  Location: Cytoplasm
  Evidence for the pathway: by sequence model

Sub-pathway: coproporphyrinogen-III from 5-aminolevulinate
Step 2 of 4: Porphobilinogen deaminase, gene hemC (PputW619_0256), UniProt B1J1V2, EC 2.5.1.61
  4 porphobilinogen + H2O = hydroxymethylbilane + 4 NH4(+) [RHEA:13185]
  Cofactors: dipyrromethane
  Evidence for the pathway: by sequence model
Step 4 of 4: Uroporphyrinogen decarboxylase, gene hemE (PputW619_0392), UniProt B1J2J9, EC 4.1.1.37
  uroporphyrinogen III + 4 H(+) = coproporphyrinogen III + 4 CO2 [RHEA:19865]
  Location: Cytoplasm
  Function: Catalyzes the decarboxylation of four acetate groups of uroporphyrinogen-III to yield coproporphyrinogen-III.
  Evidence for the pathway: by sequence model

Sub-pathway: protoporphyrinogen-IX from coproporphyrinogen-III (O2 route)
Step 1 of 1: Oxygen-dependent coproporphyrinogen-III oxidase, gene hemF (PputW619_0092), UniProt B1J4A2, EC 1.3.3.3
  coproporphyrinogen III + O2 + 2 H(+) = protoporphyrinogen IX + 2 CO2 + 2 H2O [RHEA:18257]
  Cofactors: a divalent metal cation
  Location: Cytoplasm
  Evidence for the pathway: by sequence model
